P1B P-type ATPases: Cu+-ATPases
Class: transporter

Members:
- ATP7A: ATP7A (ATPase copper transporting alpha)
- ATP7B: ATP7B (ATPase copper transporting beta)